Causal activity model. Organism: Mus musculus.

1. activity of Gusb [PMID 28872463]
   is causally upstream of or within step 2 (TORC1 signaling) [PMID 28872463]

2. TORC1 signaling
   occurs in: chondrocyte [PMID 28872463]

3. activity of Gusb [PMID 28872463]
   is causally upstream of or within step 4 (lysosome organization) [PMID 28872463]

4. lysosome organization
   occurs in: chondrocyte [PMID 28872463]

5. activity of Gusb [PMID 28872463]
   is causally upstream of or within autophagy [PMID 28872463]

6. activity of Gusb [PMID 28872463]
   is causally upstream of or within step 7 (protein secretion) [PMID 28872463]

7. protein secretion
   occurs in: cartilage [PMID 28872463]
   collagen secretion

8. activity of Gusb [PMID 28872463]
   is causally upstream of or within bone development [PMID 28872463]

9. activity of Gusb [PMID 28872463]
   is causally upstream of or within step 10 (protein localization to nucleus) [PMID 28872463]

10. protein localization to nucleus
   input: Tfeb [PMID 28872463]; Tfe3 [PMID 28872463]

11. activity of Rptor [PMID 28872463]
   is causally upstream of or within step 12 (TORC1 signaling) [PMID 28872463]

12. TORC1 signaling
   occurs in: chondrocyte [PMID 28872463]

13. activity of Gusb [PMID 28872463]
   is causally upstream of or within step 14 (regulation of protein binding) [PMID 28872463]

14. regulation of protein binding
   interaction between UVRAG and Rubicon was increased in Gusb-KO cells

15. activity of Gusb [PMID 28872463]
   is causally upstream of or within step 16 (phosphatidylinositol-3-phosphate biosynthetic process) [PMID 28872463]

16. phosphatidylinositol-3-phosphate biosynthetic process
   occurs in: chondrocyte [PMID 28872463]

17. activity of Pik3c3 [PMID 28872463]
   is causally upstream of or within step 18 (autophagy) [PMID 28872463]

18. autophagy
   occurs in: chondrocyte [PMID 28872463]

19. activity of Uvrag [PMID 28872463]
   is causally upstream of or within step 20 (phosphatidylinositol-3-phosphate biosynthetic process) [PMID 28872463]

20. phosphatidylinositol-3-phosphate biosynthetic process
   occurs in: chondrocyte [PMID 28872463]

21. activity of Uvrag [PMID 28872463]
   is causally upstream of or within step 22 (autophagy) [PMID 28872463]

22. autophagy
   occurs in: chondrocyte [PMID 28872463]

23. activity of Becn1 [PMID 28872463]
   is causally upstream of or within step 24 (phosphatidylinositol-3-phosphate biosynthetic process) [PMID 28872463]

24. phosphatidylinositol-3-phosphate biosynthetic process
   occurs in: endosome [PMID 28872463]

25. activity of Becn1 [PMID 28872463]
   is causally upstream of or within step 26 (autophagy) [PMID 28872463]

26. autophagy
   occurs in: chondrocyte [PMID 28872463]

27. activity of Becn1 [PMID 28872463]
   is causally upstream of or within step 28 (protein secretion) [PMID 28872463]

28. protein secretion
   collagen secretion

29. activity of Becn1 [PMID 28872463]
   is causally upstream of or within bone development [PMID 28872463]

Gene products: Becn1, Gusb, Pik3c3, Rptor, Tfe3, Tfeb, Uvrag

Model: Gusb, Rptor, Pik3c3, Uvrag, Becn1 mouse PMID:28872463